MNXR158505: Very-Long-Chain 3-Oxoacyl Coenzyme A Reductase

Reaction: H(+) (MNXM1) + NADPH (MNXM738702) + 3-oxo-(9Z)-eicosenoyl-CoA (MNXM744547) = NADP(+) (MNXM5) + (3S)-hydroxy-(9Z)-eicosenoyl-CoA (MNXM744534)
Mass and charge balanced.
Compounds:
- H(+) (MNXM1; mnx:PROTON), H, charge 1, SMILES [H+]
- NADPH (MNXM738702; chebi:57783), C21H26N7O17P3, charge -4, SMILES NC(=O)C1=CN([C@@H]2O[C@H](COP(=O)([O-])OP(=O)([O-])OC[C@H]3O[C@@H](N4C=NC5=C4N=CN=C5N)[C@H](OP(=O)([O-])[O-])[C@@H]3O)[C@@H](O)[C@H]2O)C=CC1
- 3-oxo-(9Z)-eicosenoyl-CoA (MNXM744547; chebi:232898), C41H66N7O18P3S, charge -4, SMILES CCCCCCCCCC/C=C\CCCCCC(=O)CC(=O)SCCNC(=O)CCNC(=O)[C@H](O)C(C)(C)COP(=O)([O-])OP(=O)([O-])OC[C@H]1O[C@@H](N2C=NC3=C2N=CN=C3N)[C@H](O)[C@@H]1OP(=O)([O-])[O-]
- NADP(+) (MNXM5; chebi:58349), C21H25N7O17P3, charge -3, SMILES NC(=O)C1=CC=C[N+]([C@@H]2O[C@H](COP(=O)([O-])OP(=O)([O-])OC[C@H]3O[C@@H](N4C=NC5=C4N=CN=C5N)[C@H](OP(=O)([O-])[O-])[C@@H]3O)[C@@H](O)[C@H]2O)=C1
- (3S)-hydroxy-(9Z)-eicosenoyl-CoA (MNXM744534; chebi:232893), C41H68N7O18P3S, charge -4, SMILES CCCCCCCCCC/C=C\CCCCC[C@H](O)CC(=O)SCCNC(=O)CCNC(=O)[C@H](O)C(C)(C)COP(=O)([O-])OP(=O)([O-])OC[C@H]1O[C@@H](N2C=NC3=C2N=CN=C3N)[C@H](O)[C@@H]1OP(=O)([O-])[O-]

The same reaction in each source database:
- BiGG HMR_2348 (Very-Long-Chain 3-Oxoacyl Coenzyme A Reductase): Nicotinamide adenine dinucleotide phosphate + 3(S)-Hydroxy-9-Cis-Eicosenoyl Coenzyme A = H+ + Nicotinamide adenine dinucleotide phosphate - reduced + 3-Oxo-9-Cis-Eicosenoyl Coenzyme A
